Reaction: (1S,4R)-isodihydrocarvone + H(+) + O2 + NADPH = (3S,6S)-6-isopropenyl-3-methyloxepan-2-one + NADP(+) + H2O
Mass and charge balanced.

The same reaction in each source database:
- KEGG: (1S,4R)-Iso-dihydrocarvone + NADPH + Oxygen + H+ <=> (3S,6R)-6-Isopropenyl-3-methyl-2-oxo-oxepanone + NADP+ + H2O
- MetaCyc: (+)-isodihydrocarvone + dioxygen + NADPH + H+ => (3S,6R)-6-isopropenyl-3-methyloxepan-2-one + H2O + NADP+
- ModelSEED: NADPH + O2 + H+ + (1S,4R)-Iso-dihydrocarvone = H2O + NADP + (3S,6R)-6-Isopropenyl-3-methyl-2-oxo-oxepanone

Names: NADPH:oxygen oxidoreductase; monocyclic monoterpene ketone monooxygenase
EC numbers: 1.14.13.105 (monocyclic monoterpene ketone monooxygenase)
Source identifiers: KEGG R06388, MetaCyc RXN-9435, ModelSEED rxn39704
MetaNetX MNXR110205
